Organism: Homo sapiens

Regulation collected from pathway and interaction resources:
1. BMX (Cytoplasmic tyrosine-protein kinase BMX) acts on [this gene product] [HPRD, MPPI, PhosphoPoint; PMID 11877430]
2. EPHA3 (Ephrin type-A receptor 3) acts on [this gene product] [HPRD, PhosphoPoint; PMID 11877430]
3. FOXP3 (Forkhead box protein P3) regulates transcription of [this gene product] [HTRIdb; PMID 20554955]

Intercellular roles and location: intracellular

Target: RUFY2
Identifier: Q8WXA3
Protein name: RUN and FYVE domain-containing protein 2